Zinc fingers 3CxxC-type
Organism: Homo sapiens
Source: HGNC, mainclass

Members (8):
- RTP1, RTP2, RTP3, RTP4, RTP5, ZAR1, ZAR1L, ZCCHC24